Vitamin B12 metabolism (part 2 of 2)
Organism: Bos taurus. WikiPathways WP3193.
This pathway was inferred from Homo sapiens pathway WP1533_96310] with a 81.0% conversion rate.
Classified as: cobalamin metabolic pathway; pernicious anemia

- Selhub J. (1999) Homocysteine metabolism. Annu Rev Nutr. PMID 10448523
- Sica A et al. (1992) The c-rel protooncogene product c-Rel but not NF-kappa B binds to the intronic region of the human interferon-gamma gene at a site related to an interferon-stimulable response element. Proc Natl Acad Sci U S A. PMID 1542667
- Ahlberg J et al. (1979) Hepatic cholesterol metabolism in normo- and hyperlipidemic patients with cholesterol gallstones. J Lipid Res. PMID 374662
- Jackowski S et al. (2005) CTP: Phosphocholine cytidylyltransferase: paving the way from gene to membrane. J Biol Chem. PMID 15536089
- Bosschaerts T et al. (2008) Alternatively activated myeloid cells limit pathogenicity associated with African trypanosomiasis through the IL-10 inducible gene selenoprotein P. J Immunol. PMID 18424738
- Serhan CN (1997) Lipoxins and novel aspirin-triggered 15-epi-lipoxins (ATL): a jungle of cell-cell interactions or a therapeutic opportunity? Prostaglandins. PMID 9112289
- Chatterjee S et al. (1987) UDPgalactose:glucosylceramide beta 1----4-galactosyltransferase activity in human proximal tubular cells from normal and familial hypercholesterolemic homozygotes. Biochim Biophys Acta. PMID 3099851
- Papp LV et al. (2007) From selenium to selenoproteins: synthesis, identity, and their role in human health. Antioxid Redox Signal. PMID 17508906
- Becker BF (1993) Towards the physiological function of uric acid. Free Radic Biol Med. PMID 8325534
- Momoi T et al. (1982) Substrate-specificities of acid and alkaline ceramidases in fibroblasts from patients with Farber disease and controls. Biochem J. PMID 6814427
- Bowser PA et al. (1978) Sphingomyelinase in pig and human epidermis. J Invest Dermatol. PMID 25935
- Molnar J et al. (2008) Serum selenium concentrations correlate significantly with inflammatory biomarker high-sensitive CRP levels in Hungarian gestational diabetic and healthy pregnant women at mid-pregnancy. Biol Trace Elem Res. PMID 17960332
- Verkleij-Hagoort AC et al. (2008) Genetic and lifestyle factors related to the periconception vitamin B12 status and congenital heart defects: a Dutch case-control study. Mol Genet Metab. PMID 18226574
- Wu D et al. (1998) Age-associated increase in PGE2 synthesis and COX activity in murine macrophages is reversed by vitamin E. Am J Physiol. PMID 9730949
- Johnson KR et al. (2003) Role of human sphingosine-1-phosphate phosphatase 1 in the regulation of intra- and extracellular sphingosine-1-phosphate levels and cell viability. J Biol Chem. PMID 12815058
- Bertran N et al. (2005) Diet and lifestyle are associated with serum C-reactive protein concentrations in a population-based study. J Lab Clin Med. PMID 15668660
- Bakovic M et al. (2007) Metabolic and molecular aspects of ethanolamine phospholipid biosynthesis: the role of CTP:phosphoethanolamine cytidylyltransferase (Pcyt2). Biochem Cell Biol. PMID 17612623
- Yamashita S et al. (1973) Acyl-donor specificities of partially purified 1-acylglycerophosphate acyltransferase, 2-acylglycerophosphate acyltransferase and 1-acylglycerophosphorylcholine acyltransferase from rat-liver microsomes. Eur J Biochem. PMID 4774123
- Bjørke Monsen AL et al. (2001) Determinants of cobalamin status in newborns. Pediatrics. PMID 11533328
- Isseroff RR et al. (1987) Conversion of linoleic acid into arachidonic acid by cultured murine and human keratinocytes. J Lipid Res. PMID 2448410
- Mayer O Jr et al. (2002) The effects of folate supplementation on some coagulation parameters and oxidative status surrogates. Eur J Clin Pharmacol. PMID 11956665
- Denis D et al. (1982) Synthesis and biological activities of leukotriene F4 and leukotriene F4 sulfone. Prostaglandins.. PMID 6300970
- Navab M et al. (2009) HDL as a biomarker, potential therapeutic target, and therapy. Diabetes. PMID 19940234
- Hansel A et al. (2005) Heterogeneity and function of mammalian MSRs: enzymes for repair, protection and regulation. Biochim Biophys Acta. PMID 15680232
- McCay PB (1985) Vitamin E: interactions with free radicals and ascorbate. Annu Rev Nutr. PMID 2992548
- Stoffel W et al. (1968) Metabolism of sphingosine bases. 8. Distribution, isolation and properties of D-3-oxosphinganine reductase. Stereospecificity of the NADPH-dependent reaction of 3-oxodihydrospingosine (2-amino-1-hydroxyoctadecane-3-one). Hoppe Seylers Z Physiol Chem. PMID 4387676
- Lewis GF et al. (2005) New insights into the regulation of HDL metabolism and reverse cholesterol transport. Circ Res. PMID 15976321
- Liu C et al. (2008) Plasma S-adenosylhomocysteine is a better biomarker of atherosclerosis than homocysteine in apolipoprotein E-deficient mice fed high dietary methionine. J Nutr. PMID 18203897
- Lu B et al. (2006) Cloning and characterization of a cDNA encoding human cardiolipin synthase (hCLS1). J Lipid Res. PMID 16547353
- Wang LH et al. (2002) Thromboxane synthase: structure and function of protein and gene. Prostaglandins Other Lipid Mediat. PMID 12432933
- Hiscott J et al. (1993) Characterization of a functional NF-kappa B site in the human interleukin 1 beta promoter: evidence for a positive autoregulatory loop. Mol Cell Biol. PMID 8413223
- Das UN (2003) Folic acid says NO to vascular diseases. Nutrition. PMID 12831960
- Janciauskiene S et al. (1998) Inflammation, antichymotrypsin, and lipid metabolism: autogenic etiology of Alzheimer's disease. Bioessays. PMID 10048303
- Yang P et al. (2004) Formation and antiproliferative effect of prostaglandin E(3) from eicosapentaenoic acid in human lung cancer cells. J Lipid Res. PMID 14993240
- Remoli ME et al. (2007) NF-{kappa}B is required for STAT-4 expression during dendritic cell maturation. J Leukoc Biol. PMID 17046972
- Sneddon AA et al. (2003) Regulation of selenoprotein GPx4 expression and activity in human endothelial cells by fatty acids, cytokines and antioxidants. Atherosclerosis. PMID 14642406
- Waterham HR et al. (2001) Mutations in the 3beta-hydroxysterol Delta24-reductase gene cause desmosterolosis, an autosomal recessive disorder of cholesterol biosynthesis. Am J Hum Genet. PMID 11519011
- Kosco MH et al. (1992) Signals involved in germinal center reactions. Immunol Rev. PMID 1597321
- Sniderman AD (2002) How, when, and why to use apolipoprotein B in clinical practice. Am J Cardiol. PMID 12419480
- Bates CJ et al. (2002) Selenium status and its correlates in a British national diet and nutrition survey: people aged 65 years and over. J Trace Elem Med Biol. PMID 11878747
- Watanabe F et al. (1988) Occurrence and characterization of cyanocobalamin reductase (NADPH; CN-eliminating) involved in decyanation of cyanocobalamin in Euglena gracilis. J Nutr Sci Vitaminol (Tokyo). PMID 3134526
- Lucock M et al. (2000) Altered folate metabolism and disposition in mothers affected by a spina bifida pregnancy: influence of 677c -->t methylenetetrahydrofolate reductase and 2756a -->g methionine synthase genotypes. Mol Genet Metab. PMID 10833329
- Karpe F et al. (2007) Removal of triacylglycerols from chylomicrons and VLDL by capillary beds: the basis of lipoprotein remnant formation. Biochem Soc Trans. PMID 17511631
- Cao S et al. (2006) NF-kappaB1 (p50) homodimers differentially regulate pro- and anti-inflammatory cytokines in macrophages. J Biol Chem. PMID 16835236
- Xie S et al. (2001) Reactive oxygen species-induced phosphorylation of p53 on serine 20 is mediated in part by polo-like kinase-3. J Biol Chem. PMID 11447225
- Schnurr K et al. (1996) The selenoenzyme phospholipid hydroperoxide glutathione peroxidase controls the activity of the 15-lipoxygenase with complex substrates and preserves the specificity of the oxygenation products. J Biol Chem. PMID 8617728
- Bohnenkamp HR et al. (2007) Synergism of Toll-like receptor-induced interleukin-12p70 secretion by monocyte-derived dendritic cells is mediated through p38 MAPK and lowers the threshold of T-helper cell type 1 responses. Cell Immunol. PMID 17927969
- Guimarães MJ et al. (1996) Identification of a novel selD homolog from eukaryotes, bacteria, and archaea: is there an autoregulatory mechanism in selenocysteine metabolism? Proc Natl Acad Sci U S A. PMID 8986768
- Fowler B (1998) Genetic defects of folate and cobalamin metabolism. Eur J Pediatr. PMID 9587028
- Deo AK et al. (2008) Identification of human hepatic cytochrome p450 enzymes involved in the biotransformation of cholic and chenodeoxycholic acid. Drug Metab Dispos. PMID 18583509
- Minkes M et al. (1977) Cyclic adenosine 3',5'-monophosphate inhibits the availability of arachidonate to prostaglandin synthetase in human platelet suspensions. J Clin Invest. PMID 190267
- Agaugué S et al. (2006) 1-Methyl-tryptophan can interfere with TLR signaling in dendritic cells independently of IDO activity. J Immunol. PMID 16887964
- Fowler B et al. (2008) Causes of and diagnostic approach to methylmalonic acidurias. J Inherit Metab Dis. PMID 18563633
- Giera M et al. (2008) Lathosterol side chain amides: a new class of human lathosterol oxidase inhibitors. Steroids. PMID 18164739
- Mudd JO et al. (2007) Beyond low-density lipoprotein cholesterol: defining the role of low-density lipoprotein heterogeneity in coronary artery disease. J Am Coll Cardiol. PMID 17964036
- Anderson ME et al. (1982) Interconversion of leukotrienes catalyzed by purified gamma-glutamyl transpeptidase: concomitant formation of leukotriene D4 and gamma-glutamyl amino acids. Proc Natl Acad Sci U S A. PMID 6122208
- Paz K et al. (1997) A molecular basis for insulin resistance. Elevated serine/threonine phosphorylation of IRS-1 and IRS-2 inhibits their binding to the juxtamembrane region of the insulin receptor and impairs their ability to undergo insulin-induced tyrosine phosphorylation. J Biol Chem. PMID 9368067
- Refsum H et al. (2006) Holotranscobalamin and total transcobalamin in human plasma: determination, determinants, and reference values in healthy adults. Clin Chem. PMID 16239338
- Esmon CT (2000) Does inflammation contribute to thrombotic events? Haemostasis. PMID 11251339
- Simmons DL et al. (2004) Cyclooxygenase isozymes: the biology of prostaglandin synthesis and inhibition. Pharmacol Rev. PMID 15317910
- Scheurig AC et al. (2008) Association between the intake of vitamins and trace elements from supplements and C-reactive protein: results of the MONICA/KORA Augsburg study. Eur J Clin Nutr. PMID 17311055
- Molnár I et al. (2002) Inhibition of type 2,5'-deiodinase by tumor necrosis factor alpha, interleukin-6 and interferon gamma in human thyroid tissue. Immunol Lett. PMID 11716958
- Nakamura MT et al. (2004) Structure, function, and dietary regulation of delta6, delta5, and delta9 desaturases. Annu Rev Nutr. PMID 15189125
- Ferré P (2004) The biology of peroxisome proliferator-activated receptors: relationship with lipid metabolism and insulin sensitivity. Diabetes. PMID 14749265
- Hammarström S (1983) Leukotrienes. Annu Rev Biochem. PMID 6311078
- Shchedrina VA et al. (2009) Structure-function relationships, physiological roles and evolution of mammalian ER-resident selenoproteins. Antioxid Redox Signal. PMID 19747065
- Guzik TJ et al. (2003) Nitric oxide and superoxide in inflammation and immune regulation. J Physiol Pharmacol. PMID 14726604
- Ivanov A et al. (2009) Genetic variants in phosphatidylethanolamine N-methyltransferase and methylenetetrahydrofolate dehydrogenase influence biomarkers of choline metabolism when folate intake is restricted. J Am Diet Assoc. PMID 19167960
- White BA et al. (1981) Cofactor requiremets for 7 alpha-dehydroxylation of cholic and chenodeoxycholic acid in cell extracts of the intestinal anaerobic bacterium, Eubacterium species V.P.I. 13708. J Lipid Res. PMID 7276750
- Burk RF et al. (2003) Selenoprotein metabolism and function: evidence for more than one function for selenoprotein P. J Nutr. PMID 12730456
- Glickman JF et al. (2007) Farnesyl pyrophosphate synthase: real-time kinetics and inhibition by nitrogen-containing bisphosphonates in a scintillation assay. Assay Drug Dev Technol. PMID 17477829
- Zetterberg H et al. (2003) The transcobalamin (TC) codon 259 genetic polymorphism influences holo-TC concentration in cerebrospinal fluid from patients with Alzheimer disease. Clin Chem. PMID 12816923
- Köhrle J et al. (2005) Selenium, the thyroid, and the endocrine system. Endocr Rev. PMID 16174820
- Banerjee R (2006) B12 trafficking in mammals: A for coenzyme escort service. ACS Chem Biol. PMID 17163662
- Bleys J et al. (2007) Serum selenium and diabetes in U.S. adults. Diabetes Care. PMID 17392543
- van der Westhuyzen DR et al. (2005) Serum amyloid A promotes cholesterol efflux mediated by scavenger receptor B-I. J Biol Chem. PMID 16120612
- Johnson MR et al. (1989) Radioassay of bile acid coenzyme A:glycine/taurine: N-acyltransferase using an n-butanol solvent extraction procedure. Anal Biochem. PMID 2610352
- May JM et al. (1997) Reduction of dehydroascorbate to ascorbate by the selenoenzyme thioredoxin reductase. J Biol Chem. PMID 9278416
- Grumolato L et al. (2008) Selenoprotein T is a PACAP-regulated gene involved in intracellular Ca2+ mobilization and neuroendocrine secretion. FASEB J. PMID 18198219
- Swanson DA et al. (2005) Evaluation of transcobalamin II polymorphisms as neural tube defect risk factors in an Irish population. Birth Defects Res A Clin Mol Teratol. PMID 15782407
- Betsholtz IH et al. (1995) Cytochrome P450 CYP27-catalyzed oxidation of C27-steroid into C27-acid. J Steroid Biochem Mol Biol. PMID 7577714
- Heirman I et al. (2006) Blocking tumor cell eicosanoid synthesis by GP x 4 impedes tumor growth and malignancy. Free Radic Biol Med. PMID 16413410
- Gao Y et al. (2006) Activation of the selenoprotein SEPS1 gene expression by pro-inflammatory cytokines in HepG2 cells. Cytokine. PMID 16574427
- MacDonald IA et al. (1982) Formation of ursodeoxycholic acid from chenodeoxycholic acid by a 7 beta-hydroxysteroid dehydrogenase-elaborating Eubacterium aerofaciens strain cocultured with 7 alpha-hydroxysteroid dehydrogenase-elaborating organisms. Appl Environ Microbiol. PMID 6758698
- Houssa B et al. (1997) Cloning of a novel human diacylglycerol kinase (DGKtheta) containing three cysteine-rich domains, a proline-rich region, and a pleckstrin homology domain with an overlapping Ras-associating domain. J Biol Chem. PMID 9099683
- el Attar TM et al. (1992) Effect of vitamin C and vitamin E on prostaglandin synthesis by fibroblasts and squamous carcinoma cells. Prostaglandins Leukot Essent Fatty Acids. PMID 1492101
- Tomohiro S et al. (2008) Purification and characterization of human phosphatidylserine synthase 1 and 2. Biochem J. PMID 19014349
- Goriely S et al. (2006) Interferon regulatory factor 3 is involved in Toll-like receptor 4 (TLR4)- and TLR3-induced IL-12p35 gene activation. Blood. PMID 16219795
- Hooper PL et al. (1983) Vitamins, lipids and lipoproteins in a healthy elderly population. Int J Vitam Nutr Res. PMID 6668142
- Huijghebaert SM et al. (1986) Influence of the amino acid moiety on deconjugation of bile acid amidates by cholylglycine hydrolase or human fecal cultures. J Lipid Res. PMID 2876046
- Struys EA et al. (2000) Determination of S-adenosylmethionine and S-adenosylhomocysteine in plasma and cerebrospinal fluid by stable-isotope dilution tandem mass spectrometry. Clin Chem. PMID 11017945
- Baker CH et al. (1995) Molecular cloning of the human gene encoding lanosterol synthase from a liver cDNA library. Biochem Biophys Res Commun. PMID 7639730
- Steinbrenner H et al. (2009) Protection against reactive oxygen species by selenoproteins. Biochim Biophys Acta. PMID 19268692
- Yamauchi Y et al. (2007) Plasma membrane rafts complete cholesterol synthesis by participating in retrograde movement of precursor sterols. J Biol Chem. PMID 17916561
- Zhang C et al. (2001) Homocysteine induces programmed cell death in human vascular endothelial cells through activation of the unfolded protein response. J Biol Chem. PMID 11447214
- Jakobsson A et al. (2006) Fatty acid elongases in mammals: their regulation and roles in metabolism. Prog Lipid Res. PMID 16564093
- Levin G et al. (2002) Differential metabolism of dihomo-gamma-linolenic acid and arachidonic acid by cyclo-oxygenase-1 and cyclo-oxygenase-2: implications for cellular synthesis of prostaglandin E1 and prostaglandin E2. Biochem J. PMID 11939906
- Lykidis A et al. (2001) Overexpression of a mammalian ethanolamine-specific kinase accelerates the CDP-ethanolamine pathway. J Biol Chem. PMID 11044454
- Pedretti A et al. (2008) Homology modelling of human DHCR24 (seladin-1) and analysis of its binding properties through molecular docking and dynamics simulations. Steroids. PMID 18394665
- Stoffel W et al. (1968) Biosynthesis of dihydrosphingosine in vitro. Hoppe Seylers Z Physiol Chem. PMID 4386961
- Zhao R et al. (2008) The proton-coupled folate transporter: impact on pemetrexed transport and on antifolates activities compared with the reduced folate carrier. Mol Pharmacol. PMID 18524888
- Wu C et al. (2009) Should D-dimer testing be used to predict the risk of recurrence after discontinuation of anticoagulant therapy for a first unprovoked episode of venous thromboembolism? Pol Arch Med Wewn. PMID 19413181
- Amaral JD et al. (2009) p53 and the regulation of hepatocyte apoptosis: implications for disease pathogenesis. Trends Mol Med. PMID 19822456
- Pyne S et al. (2000) Sphingosine 1-phosphate signalling in mammalian cells. Biochem J. PMID 10880336
- Schnedl WJ et al. (2001) Hemoglobin variants and determination of glycated hemoglobin (HbA1c). Diabetes Metab Res Rev. PMID 11307174
- Eberhardt C et al. (1997) Human lysophosphatidic acid acyltransferase. cDNA cloning, expression, and localization to chromosome 9q34.3. J Biol Chem. PMID 9242711
- Moreno JJ (2009) New aspects of the role of hydroxyeicosatetraenoic acids in cell growth and cancer development. Biochem Pharmacol. PMID 18761324
- Maccarrone M et al. (2001) Vitamin E suppresses 5-lipoxygenase-mediated oxidative stress in peripheral blood mononuclear cells of hemodialysis patients regardless of administration route. Am J Kidney Dis. PMID 11325678
- Wickremasinghe MI et al. (2004) Transcriptional mechanisms regulating alveolar epithelial cell-specific CCL5 secretion in pulmonary tuberculosis. J Biol Chem. PMID 15117956
- Verrax J et al. (2008) The controversial place of vitamin C in cancer treatment. Biochem Pharmacol. PMID 18938145
- Ben Jilani KE et al. (2007) Overexpression of selenoprotein H reduces Ht22 neuronal cell death after UVB irradiation by preventing superoxide formation. Int J Biol Sci. PMID 17389926
- Weisel JW (2005) Fibrinogen and fibrin. Adv Protein Chem. PMID 15837518
- Hussein O et al. (1997) Dietary selenium increases cellular glutathione peroxidase activity and reduces the enhanced susceptibility to lipid peroxidation of plasma and low-density lipoprotein in kidney transplant recipients. Transplantation. PMID 9075838
- Clifton PM et al. (1985) Effects of serum amyloid A protein (SAA) on composition, size, and density of high density lipoproteins in subjects with myocardial infarction. J Lipid Res. PMID 4086942
- Pesch J et al. (1996) Repression of interleukin-2 and interleukin-4 promoters by tumor suppressor protein p53. J Interferon Cytokine Res. PMID 8877730
- Abate A et al. (2000) Synergistic inhibition of cyclooxygenase-2 expression by vitamin E and aspirin. Free Radic Biol Med. PMID 11121721
- Gautier G et al. (2005) A type I interferon autocrine-paracrine loop is involved in Toll-like receptor-induced interleukin-12p70 secretion by dendritic cells. J Exp Med. PMID 15851485
- Huwyler J et al. (1991) Transformation of 5-hydroperoxyeicosatetraenoic acid into dihydroxy- and cysteinyl-leukotrienes by rat hepatocytes: effects of glutathione. Mol Pharmacol. PMID 1848655
- Kryukov GV et al. (2003) Characterization of mammalian selenoproteomes. Science. PMID 12775843
- Bierbach H (1980) Studies on long chain fatty acid:CoA ligase from human small intestine. Gut. PMID 7429333
- Youssef D et al. (2008) Fructosamine--an underutilized tool in diabetes management: case report and literature review. Tenn Med. PMID 19024248
- Mahley RW (1988) Apolipoprotein E: cholesterol transport protein with expanding role in cell biology. Science. PMID 3283935
- Cheng JB et al. (2003) Molecular genetics of 3beta-hydroxy-Delta5-C27-steroid oxidoreductase deficiency in 16 patients with loss of bile acid synthesis and liver disease. J Clin Endocrinol Metab. PMID 12679481
- Salem N Jr et al. (1999) In vivo conversion of linoleic acid to arachidonic acid in human adults. Prostaglandins Leukot Essent Fatty Acids. PMID 10471130
- Ho AW et al. (2008) Tumor necrosis factor-alpha up-regulates the expression of CCL2 and adhesion molecules of human proximal tubular epithelial cells through MAPK signaling pathways. Immunobiology. PMID 18656701
- Schafer BL et al. (1992) Molecular cloning of human mevalonate kinase and identification of a missense mutation in the genetic disease mevalonic aciduria. J Biol Chem. PMID 1377680
- Lykidis A et al. (1997) The role of CDP-diacylglycerol synthetase and phosphatidylinositol synthase activity levels in the regulation of cellular phosphatidylinositol content. J Biol Chem. PMID 9407135
- Faust JR et al. (1979) Squalene synthetase activity in human fibroblasts: regulation via the low density lipoprotein receptor. Proc Natl Acad Sci U S A. PMID 228272
- Shigenaga MK et al. (1989) Urinary 8-hydroxy-2'-deoxyguanosine as a biological marker of in vivo oxidative DNA damage. Proc Natl Acad Sci U S A. PMID 2602371
- Hesse-Bähr K et al. (2000) The influence of the cytokines Il-1beta and INFgamma on the expression of selenoproteins in the human hepatocarcinoma cell line HepG2. Biofactors. PMID 10705969
- Izzo AA et al. (2009) Basal and Fasting/Refeeding-regulated Tissue Levels of Endogenous PPAR-alpha Ligands in Zucker Rats. Obesity (Silver Spring). PMID 19521349
- Shields DJ et al. (2003) Membrane topography of human phosphatidylethanolamine N-methyltransferase. J Biol Chem. PMID 12431977
- Hammad SM et al. (1999) Cubilin, the endocytic receptor for intrinsic factor-vitamin B(12) complex, mediates high-density lipoprotein holoparticle endocytosis. Proc Natl Acad Sci U S A. PMID 10468579
- Videla LA et al. (2006) Insulin resistance and oxidative stress interdependency in non-alcoholic fatty liver disease. Trends Mol Med. PMID 17049925
- Semnani RT et al. (2008) Inhibition of TLR3 and TLR4 function and expression in human dendritic cells by helminth parasites. Blood. PMID 18541719
- Horrobin DF (1993) Fatty acid metabolism in health and disease: the role of delta-6-desaturase. Am J Clin Nutr. PMID 8386433
- Kimura T et al. (2005) Simultaneous determination of unbound thyroid hormones in human plasma using high performance frontal analysis with electrochemical detection. J Pharm Biomed Anal. PMID 15925209
- Bailey SW et al. (2009) The extremely slow and variable activity of dihydrofolate reductase in human liver and its implications for high folic acid intake. Proc Natl Acad Sci U S A. PMID 19706381
- Yamaoka S et al. (2004) Expression cloning of a human cDNA restoring sphingomyelin synthesis and cell growth in sphingomyelin synthase-defective lymphoid cells. J Biol Chem. PMID 14976195
- Kimura M et al. (1983) Purification and characterization of amino-acid N-choloyltransferase from human liver. Hoppe Seylers Z Physiol Chem. PMID 6884990
- Zamocky M et al. (2008) Evolution of catalases from bacteria to humans. Antioxid Redox Signal. PMID 18498226
- Matsukura S et al. (2006) Synthetic double-stranded RNA induces multiple genes related to inflammation through Toll-like receptor 3 depending on NF-kappaB and/or IRF-3 in airway epithelial cells. Clin Exp Allergy. PMID 16911361
- Son YH et al. (2008) Roles of MAPK and NF-kappaB in interleukin-6 induction by lipopolysaccharide in vascular smooth muscle cells. J Cardiovasc Pharmacol. PMID 18209571
- Zheng L et al. (2004) Apolipoprotein A-I is a selective target for myeloperoxidase-catalyzed oxidation and functional impairment in subjects with cardiovascular disease. J Clin Invest. PMID 15314690
- Voelker DR (1997) Phosphatidylserine decarboxylase. Biochim Biophys Acta. PMID 9370338
- Franken PA et al. (1992) Purification and characterization of a mutant human platelet phospholipase A2 expressed in Escherichia coli. Cleavage of a fusion protein with cyanogen bromide. Eur J Biochem. PMID 1730245
- Joensen AM et al. (2009) Dietary intake of total marine n-3 polyunsaturated fatty acids, eicosapentaenoic acid, docosahexaenoic acid and docosapentaenoic acid and the risk of acute coronary syndrome - a cohort study. Br J Nutr. PMID 19825219
- Barth E et al. (2007) Glucose metabolism and catecholamines. Crit Care Med. PMID 17713401
- Leonard S et al. (1986) Localization of the gene encoding 3-hydroxy-3-methylglutaryl-coenzyme A synthase to human chromosome 5. Proc Natl Acad Sci U S A. PMID 2870496
- Rampersaud GC et al. (2003) Folate: a key to optimizing health and reducing disease risk in the elderly. J Am Coll Nutr. PMID 12569109
- Okuma M et al. (1973) Enzymic studies on phosphatidic acid synthesis in human platelets. Blood. PMID 4690137
- Bandarian V et al. (2002) Domain alternation switches B(12)-dependent methionine synthase to the activation conformation. Nat Struct Biol.. PMID 11731805
- Yun J et al. (2009) Associations of plasma homocysteine level with brachial-ankle pulse wave velocity, LDL atherogenicity, and inflammation profile in healthy men. Nutr Metab Cardiovasc Dis. PMID 19854035
- Fang JY et al. (1997) Relationship of plasma folic acid and status of DNA methylation in human gastric cancer. J Gastroenterol. PMID 9085163
- Ganji V et al. (2003) Demographic, health, lifestyle, and blood vitamin determinants of serum total homocysteine concentrations in the third National Health and Nutrition Examination Survey, 1988-1994. Am J Clin Nutr. PMID 12663279
- Gladyshev VN et al. (1998) A new human selenium-containing protein. Purification, characterization, and cDNA sequence. J Biol Chem. PMID 9535873
- Lavie CJ et al. (2009) Omega-3 polyunsaturated fatty acids and cardiovascular diseases. J Am Coll Cardiol. PMID 19660687
- Lund EG et al. (1998) cDNA cloning of mouse and human cholesterol 25-hydroxylases, polytopic membrane proteins that synthesize a potent oxysterol regulator of lipid metabolism. J Biol Chem. PMID 9852097
- Gustafsson J (1985) Bile acid synthesis during development. Mitochondrial 12 alpha-hydroxylation in human fetal liver. J Clin Invest. PMID 3919061
- Guan ZZ et al. (1999) Activity of phosphatidylethanolamine-N-methyltransferase in brain affected by Alzheimer's disease. Neurochem Int. PMID 10100195
- Bates CJ et al. (2003) Relationship between methylmalonic acid, homocysteine, vitamin B12 intake and status and socio-economic indices, in a subset of participants in the British National Diet and Nutrition Survey of people aged 65 y and over. Eur J Clin Nutr. PMID 12571671
- Scalabrino G et al. (2006) New insights into the pathophysiology of cobalamin deficiency. Trends Mol Med. PMID 16690356
- Lu J et al. (2009) Selenoproteins. J Biol Chem. PMID 18757362
- Engels F et al. (1998) Pharmacological inhibition of leukotriene actions. Pharm World Sci. PMID 9584338
- Folsom AR et al. (2003) B vitamin status and inflammatory markers. Atherosclerosis. PMID 12860264
- Abu-Soud HM et al. (2000) Nitric oxide is a physiological substrate for mammalian peroxidases. J Biol Chem. PMID 11090610
- Nitahara Y et al. (1999) Purification and characterization of rat sterol 14-demethylase P450 (CYP51) expressed in Escherichia coli. J Biochem. PMID 10544287
- Labunskyy VM et al. (2007) The Sep15 protein family: roles in disulfide bond formation and quality control in the endoplasmic reticulum. IUBMB Life. PMID 17365173
- Sala A et al. (1990) Leukotriene E4 elimination and metabolism in normal human subjects. J Biol Chem. PMID 2174886
- Ye Y et al. (2004) A membrane protein complex mediates retro-translocation from the ER lumen into the cytosol. Nature. PMID 15215856
- Ferguson AD et al. (2006) NMR structures of the selenoproteins Sep15 and SelM reveal redox activity of a new thioredoxin-like family. J Biol Chem. PMID 16319061
- Hasan UA et al. (2007) Cell proliferation and survival induced by Toll-like receptors is antagonized by type I IFNs. Proc Natl Acad Sci U S A. PMID 17463087
- Bianco AC et al. (2006) Deiodinases: implications of the local control of thyroid hormone action. J Clin Invest. PMID 17016550
- Ho TC et al. (2008) 15-deoxy-Delta(12,14)-prostaglandin J2 induces vascular endothelial cell apoptosis through the sequential activation of MAPKS and p53. J Biol Chem. PMID 18718914
- Kainou T et al. (1999) Identification of the GGPS1 genes encoding geranylgeranyl diphosphate synthases from mouse and human. Biochim Biophys Acta. PMID 10101267
- Eklund CM (2009) Proinflammatory cytokines in CRP baseline regulation. Adv Clin Chem. PMID 19803417
- Cuebas DA et al. (2002) The role of alpha-methylacyl-CoA racemase in bile acid synthesis. Biochem J. PMID 11964182
- Cali JJ et al. (1991) Characterization of human sterol 27-hydroxylase. A mitochondrial cytochrome P-450 that catalyzes multiple oxidation reaction in bile acid biosynthesis. J Biol Chem. PMID 1708392
- Brigelius-Flohé R (2006) Glutathione peroxidases and redox-regulated transcription factors. Biol Chem. PMID 17081103
- Jakubowski H (2004) Molecular basis of homocysteine toxicity in humans. Cell Mol Life Sci. PMID 14999406
- Miyazaki M et al. (2008) Impaired cytokine response in myeloid dendritic cells in chronic hepatitis C virus infection regardless of enhanced expression of Toll-like receptors and retinoic acid inducible gene-I. J Med Virol. PMID 18428149
- Watanabe K (2002) Prostaglandin F synthase. Prostaglandins Other Lipid Mediat. PMID 12432932
- Kim YI (2009) Role of the MTHFR polymorphisms in cancer risk modification and treatment. Future Oncol. PMID 19450180
- Reilly IA et al. (1987) Inhibition of thromboxane formation in vivo and ex vivo: implications for therapy with platelet inhibitory drugs. Blood. PMID 3790723
- Bailey JM et al. (1983) Characterization of 11-HETE and 15-HETE, together with prostacyclin, as major products of the cyclooxygenase pathway in cultured rat aorta smooth muscle cells. J Lipid Res. PMID 6418841
- Marnett LJ (1999) Lipid peroxidation-DNA damage by malondialdehyde. Mutat Res. PMID 10064852
- Kovachy RJ et al. (1983) Recognition, isolation, and characterization of rat liver D-methylmalonyl coenzyme A hydrolase. J Biol Chem. PMID 6885824
- Zhai XY et al. (2000) Cubilin- and megalin-mediated uptake of albumin in cultured proximal tubule cells of opossum kidney. Kidney Int. PMID 11012887
- Häberle J et al. (2009) TC II deficiency: avoidance of false-negative molecular genetics by RNA-based investigations. J Hum Genet. PMID 19373259
- Shimojo T et al. (1976) Sphingolipid base metabolism. Stereospecific uptake of proton in the enzymatic conversion of sphinganine 1-phosphate to ethanolamine 1-phosphate. J Biol Chem. PMID 932041
- Guzik TJ et al. (2003) Nitric oxide and superoxide in inflammation and immune regulation. J Physiol Pharmacol.. PMID 14726604
- Hoyos B et al. (1989) Kappa B-specific DNA binding proteins: role in the regulation of human interleukin-2 gene expression. Science. PMID 2497518
- Paradisi G et al. (2004) Endothelial function in post-menopausal women: effect of folic acid supplementation. Hum Reprod. PMID 15016776
- Birn H et al. (2002) Megalin is essential for renal proximal tubule reabsorption and accumulation of transcobalamin-B(12). Am J Physiol Renal Physiol. PMID 11832420
- Kamagate A et al. (2008) FoxO1 integrates insulin signaling to VLDL production. Cell Cycle. PMID 18927507
- Puig-Kröger A et al. (2009) Folate receptor beta is expressed by tumor-associated macrophages and constitutes a marker for M2 anti-inflammatory/regulatory macrophages. Cancer Res. PMID 19951991
- Santhanam U et al. (1991) Repression of the interleukin 6 gene promoter by p53 and the retinoblastoma susceptibility gene product. Proc Natl Acad Sci U S A. PMID 1652755
- Schäfer M et al. (2008) Oxidative stress in normal and impaired wound repair. Pharmacol Res. PMID 18617006
- Setty BN et al. (1985) Formation of 11-hydroxyeicosatetraenoic acid and 15-hydroxyeicosatetraenoic acid in human umbilical arteries is catalyzed by cyclooxygenase. Biochim Biophys Acta. PMID 3918580
- Politis A et al. (2010) Vitamin B12 levels in Alzheimer's disease: association with clinical features and cytokine production. J Alzheimers Dis. PMID 20110595
- Klebanoff SJ (2005) Myeloperoxidase: friend and foe. J Leukoc Biol. PMID 15689384
- Choi SW et al. (2000) Folate and carcinogenesis: an integrated scheme. J Nutr. PMID 10720158
- Bose R et al. (2000) Measurement of ceramide synthase activity. Methods Enzymol. PMID 10914032
- Schwarz M et al. (2000) The bile acid synthetic gene 3beta-hydroxy-Delta(5)-C(27)-steroid oxidoreductase is mutated in progressive intrahepatic cholestasis. J Clin Invest. PMID 11067870
- Smith WL (2005) Cyclooxygenases, peroxide tone and the allure of fish oil. Curr Opin Cell Biol. PMID 15780594
- Dubois RN et al. (1998) Cyclooxygenase in biology and disease. FASEB J. PMID 9737710
- Riedel B et al. (1999) Co-ordinate variations in methylmalonyl-CoA mutase and methionine synthase, and the cobalamin cofactors in human glioma cells during nitrous oxide exposure and the subsequent recovery phase. Biochem J. PMID 10377254
- Bills TK et al. (1977) Selective release of archidonic acid from the phospholipids of human platelets in response to thrombin. J Clin Invest. PMID 874074
- Magni G et al. (2004) Enzymology of NAD+ homeostasis in man. Cell Mol Life Sci. PMID 14704851
- Whitaker MO et al. (1979) Triene prostaglandins: prostaglandin D3 and icosapentaenoic acid as potential antithrombotic substances. Proc Natl Acad Sci U S A. PMID 230492
- Whanger PD (2009) Selenoprotein expression and function-Selenoprotein W. Biochim Biophys Acta. PMID 19464347